Inherited and Acquired Disorders of Magnesium Homeostasis
Inherited and Acquired Disorders of Magnesium Homeostasis. Matthias Tilmann Florian Wolf. Curr Opin Pediatr. ;29(2):187-198. PMC5572672, F2

Hypercalcuric hypomagnesemias such as FHHNC, ADH, and BS affect the TAL by disturbing the lumen-positive potential. A) Potassium secretion via ROMK constitutes one component of the lumen-positive potential (1.). The second (2.) component is due to the dilution potential: At the beginning of the TAL luminal Na+ has a concentration of 140 mM which decreases to 30 mM along the downstream TAL. As more Na+ and Cl− is absorbed along the TAL a major Na+ and Cl− gradient between lumen and interstitium is created. A higher Na+ and Cl− concentration in the interstitium result in a driving force for both ions to leak back into the tubular lumen. This is where Claudin-16 and 19 come into play. While Claudin-16 increases the Na+ permeability, Claudin-19 decreases the Cl− permeability, thereby contributing to a high permeability ratio of Na+ to Cl− and providing a strong cation selectivity for Na+ causing the lumen-positive potential to rise from 8 to 20 mV or even higher. B) Different mechanisms contribute to hypomagnesemia in case of CaSR activation including an inhibitable adenylcyclase and activation of inhibitory G proteins resulting in decreased intracellular cAMP levels (cAMP usually enhances NKCC2 and ROMK activities). A novel pathway involves calcineurin signaling and downregulation of NFAT which reduces transcription of two miRNAs called miR9 and miR374 (blue arrows). With CaSR activation there is downregulation of miR9 and 374 and upregulation of Claudin-14 which suppresses the Claudin-16 and 19 complex, thereby interfering with the lumen-positive lumen potential. C) Mutations in CLCNKB and BSND disturb the intracellular Cl− regulation which is thought to affect apical NCC and NKCC2 function. Impaired NCC and NKCC2 function interferes with the generation of the lumen-positive potential and may thereby disturb tubular Mg2+ absorption.

Automatic matches of the figure's words to Homo sapiens gene names (unchecked): CLDN16, CLDN19, CLDN14, CASR
Automatic matches of the figure's words to Mus musculus gene names (unchecked): Mv, Cldn16, Cldn19, Cldn14, Casr
